Oxidative Krebs cycle
Teaching the fundamentals of electron transfer reactions in mitochondria and the production and detection of reactive oxygen species. Ryan J. Mailloux. Redox Biol. 2015 Apr;4:381-398. PMC4348434, Fig. 2

The oxidative Krebs cycle. The Krebs cycle is the most central metabolic pathway for all life on Earth since it yields the necessary carbon intermediates required for either ATP formation or genesis of biomolecules like amino acids, lipids, and nucleotides. Different sources of carbon including glucose (and other monosaccharides), fatty acids, and amino acids are converted into common intermediates acetyl-CoA, oxaloacetate, and 2-oxoglutarate, Krebs cycle intermediates that are then systematically stripped of electrons (oxidized) to yield electron carriers NADH and succinate which are then oxidized by the respiratory chain for ATP production. Note that enzymes Idh and Gdh can utilize either NAD+ or NADP+ as cofactors which is isozyme dependent. Irreversible steps of the Krebs cycle involve enzymes that couple decarboxylation to electron movement. For clarity key metabolic cascades involved in the conversion of glucose and fatty acids into key intermediates, pyruvate and acetyl-CoA, have been omitted. Pdh; pyruvate dehydrogenase, PC; pyruvate carboxylase, CS; citrate synthase, Acn; aconitase, Idh; isocitrate dehydrogenase, Odh; 2-oxoglutarate dehydrogenase, Scs; succinyl-CoA synthetase, Sdh; succinate dehydrogenase, Fum; fumarase, Mdh; malate dehydrogenase, Gcl; glutaminase, Gdh; glutamate dehydrogenase, At; aminotransferase, Aat; aspartate aminotransferase, Cpt; carnitine palmitoyltransferase, 2-OG; 2-oxoglutarate, MIM; mitochondrial inner membrane, IMS; intermembrane space.

Possible Homo sapiens genes, matched automatically to the figure's text: GLS, CPT2, CS, PC
